Biotransformation rule bt0040: 1-Aldo/keto-2,4-diene-5-ol -> Carboxylate + 1-ene-4-one (EAWAG-BBD)

Aerobic Likelihood: Likely
EAWAG-BBD Reaction(s):
- 5-Chloro-2-hydroxymuconic semialdehyde (O\C(=C\C=C(\Cl)C=O)C([O-])=O) + H2O => 5-Chloro-2-oxopent-4-enoate ([O-]C(=O)C(=O)C\C=C\Cl) + CHO2H; catalysed by 2-hydroxymuconate semialdehyde hydrolase (EC 3.7.1.9); reference: Hollender J, Hopp J, Dott W. Appl Environ Microbiol (1997) 63(11): 4567-4572.
- (3E,1Z)-4,5-9,10-Diseco-3-hydroxy-5,9,17-trioxoandrosta-1(10),2-diene-4-oate (C\C(=C\C=C(\O)C([O-])=O)C(=O)CC[C@H]1[C@@H]2CCC(=O)[C@@]2(C)CCC1=O) + H2O => (2E,4E)-2-Hydroxyhexa-2,4-dienoate (C\C=C\C=C(\O)C([O-])=O) + 9,17-Dioxo-1,2,3,4,10,19-hexanorandrostan-5-oate (C[C@]12CCC(=O)[C@@H](CCC([O-])=O)[C@@H]1CCC2=O) + H+; catalysed by 4,9-DSHA hydrolase (EC 3.7.1.17); reference: Horinouchi M, Hayashi T, Koshino H, Kurita T, Kudo T. Appl Environ Microbiol (2005) 71(9): 5275-81.
- 2-Hydroxy-5-methyl-cis,cis-muconic semialdehyde (C\C(C=O)=C\C=C(\O)C([O-])=O) + H2O => Formate ([O-]C=O) + 2-Oxohex-trans-4-enoate (C\C=C\CC(=O)C([O-])=O); catalysed by 2-hydroxymuconate semialdehyde hydrolase (EC 3.7.1.9); reference: Diaz E, Timmis KN. J Biol Chem (1995) 270(11): 6403-411.
- 2-Hydroxy-6-keto-nona-2,4-dienedioate (O\C(=C\C=C/C(=O)CCC([O-])=O)C([O-])=O) + OH- => cis-2-Hydroxypenta-2,4-dienoate (O\C(=C\C=C)C([O-])=O) + Succinate ([O-]C(=O)CCC([O-])=O); catalysed by 2-hydroxy-6-ketonona-2,4-dienedoic acid hydrolase (EC 3.7.1.14); reference: Ferrandez A, Garcia JL, Diaz E. J Bacteriol (1997) 179(8): 2573-81.
- 2-Hydroxy-6-ketononatrienedioate (O\C(=C\C=C/C(=O)/C=C/C([O-])=O)C([O-])=O) + OH- => cis-2-Hydroxypenta-2,4-dienoate (O\C(=C\C=C)C([O-])=O) + Fumarate ([O-]C(=O)\C=C\C([O-])=O); catalysed by 2-hydroxy-6-ketonona-2,4-dienedoic acid hydrolase (EC 3.7.1.14); reference: Chalabaev S, Turlin E, Bay S, Ganneau C, Brito-Fravallo E, Charles JF, Danchin A, Biville F. Appl Environ Microbiol (2008) 74(6): 1717-25.
- 2-Hydroxy-6-oxo-(2'-aminophenyl)-hexa-2E,4Z-dienoate (Nc1ccccc1C(=O)\C=C/C=C(/O)C([O-])=O) + H2O => 2-Aminobenzoate (Nc1ccccc1C([O-])=O) + cis-2-Hydroxypenta-2,4-dienoate (O\C(=C\C=C)C([O-])=O) + H+; catalysed by 2-hydroxy-6-oxo-6-(2'-aminophenyl)hexa-2,4-dienoate hydrolase (EC 3.7.1.-); reference: Sato SI, Ouchiyama N, Kimura T, Nojiri H, Yamane H, Omori T. J Bacteriol (1997) 179(15): 4841-9.
- 2-Hydroxy-6-oxo-6-(2-carboxyphenyl)-hexa-2,4-dienoate (O\C(=C\C=C/C(=O)c1ccccc1C([O-])=O)C([O-])=O) + H2O => cis-2-Hydroxypenta-2,4-dienoate (O\C(=C\C=C)C([O-])=O) + Phthalate ([O-]C(=O)c1ccccc1C([O-])=O) + H+; catalysed by 2-hydroxy-6-oxo-6-(2-carboxyphenyl)-hexa-2,4-dienoate hydrolase (EC 3.7.1.-); reference: Wattiau P, Bastiaens L, van Herwijnen R, Daal L, Parsons JR, Renard ME, Springael D, Cornelis GR. Res Microbiol (2001) 152(10): 861-72.
- 2-Hydroxy-6-oxo-6-(2-hydroxyphenyl)-hexa-2,4-dienoate (O\C(=C\C=C/C(=O)c1ccccc1O)C([O-])=O) + H2O => 2-Oxopent-4-enoate ([O-]C(=O)C(=O)CC=C) + Salicylate (Oc1ccccc1C([O-])=O) + H+; catalysed by 2-hydroxy-6-oxo-6-phenylhexa-2,4-dienoate hydrolase (EC 3.7.1.8); reference: Bunz PV, Falchetto R, Cook AM. Biodegradation (1993) 4(3): 171-8.
- 2-Hydroxy-6-oxo-6-(4'-chlorophenyl)-hexa-2,4-dienoate (O\C(=C\C=C/C(=O)c1ccc(Cl)cc1)C([O-])=O) + H2O => cis-2-Hydroxypenta-2,4-dienoate (O\C(=C\C=C)C([O-])=O) + 4-Chlorobenzoate ([O-]C(=O)c1ccc(Cl)cc1) + H+; catalysed by 2-hydroxy-6-oxo-6-phenylhexa-2,4-dienoate hydrolase (EC 3.7.1.8); reference: Ahmad D, Fraser J, Sylvestre M, Larose A, Khan A, Bergeron J, Juteau JM, Sondossi M. Gene (1995) 156(1): 69-74.
- 2-Hydroxy-6-oxo-6-phenylhexa-2,4-dienoate (O\C(=C\C=C/C(=O)c1ccccc1)C([O-])=O) + H2O => cis-2-Hydroxypenta-2,4-dienoate (O\C(=C\C=C)C([O-])=O) + Benzoate ([O-]C(=O)c1ccccc1) + H+; catalysed by 2-hydroxy-6-oxo-6-phenylhexa-2,4-dienoate hydrolase (EC 3.7.1.8); reference: Ahmad D, Fraser J, Sylvestre M, Larose A, Khan A, Bergeron J, Juteau JM, Sondossi M. Gene (1995) 156(1): 69-74.
- 2-Hydroxy-6-oxo-7-methylocta-2,4-dienoate (CC(C)C(=O)\C=C/C=C(/O)C([O-])=O) + H2O => cis-2-Hydroxypenta-2,4-dienoate (O\C(=C\C=C)C([O-])=O) + Isobutyrate (CC(C)C([O-])=O); catalysed by 2-hydroxy-6-oxo-7-methylocta-2,4-dienoate hydrolase (EC 3.7.1.-); reference: Eaton RW. J Bacteriol (1996) 178(5): 1351-62.
- cis,cis-2-Hydroxy-6-oxohept-2,4-dienoate (CC(=O)\C=C/C=C(/O)C([O-])=O) + OH- => Acetate (CC([O-])=O) + cis-2-Hydroxypenta-2,4-dienoate (O\C(=C\C=C)C([O-])=O); catalysed by 2-hydroxy-6-oxohepta-2,4-dienoate hydrolase (EC 3.7.1.-); reference: Menn FM, Zylstra GJ, Gibson DT. Gene (1991) 104(1): 91-4.
- (2E,4Z)-2-Hydroxy-6-oxoocta-2,4,7-trienoate (O\C(=C\C=C/C(=O)C=C)C([O-])=O) + H2O => cis-2-Hydroxypenta-2,4-dienoate (O\C(=C\C=C)C([O-])=O) + Acrylate ([O-]C(=O)C=C) + H+; catalysed by 2-hydroxymuconate semialdehyde hydrolase (EC 3.7.1.9); reference: Warhurst AM, Clarke KF, Hill RA, Holt RA, Fewson CA. Appl Environ Microbiol (1994) 60(4): 1137-45.
- 2-Hydroxy-6-oxoocta-2,4-dienoate (CCC(=O)\C=C/C=C(/O)C([O-])=O) + H2O => cis-2-Hydroxypenta-2,4-dienoate (O\C(=C\C=C)C([O-])=O) + Propanoate (CCC([O-])=O) + H+; catalysed by 2-hydroxy-6-oxoocta-2,4-dienoate hydrolase (EC 3.7.1.-); reference: Smith, M. R., & Ratledge, C. (1989). Applied Microbiology and Biotechnology, 32, 68-75.
- 2-Hydroxy-cis,cis-muconate semialdehyde (O\C(=C\C=C/C=O)C([O-])=O) + H2O => cis-2-Hydroxypenta-2,4-dienoate (O\C(=C\C=C)C([O-])=O) + Formate ([O-]C=O) + H+; catalysed by 2-hydroxymuconate semialdehyde hydrolase (EC 3.7.1.9); reference: Nishino SF, Spain JC. Appl Environ Microbiol (1995) 61(6): 2308-13.
- 6-Oxo-2-hydroxy-7-(4'-chlorophenyl)-3,8,8-trichloroocta-2Z,4Z,7-trienoate (O\C(C([O-])=O)=C(/Cl)\C=C/C(=O)C(=C(Cl)Cl)c1ccc(Cl)cc1) + H2O => 2-(4'-Chlorophenyl)-3,3-dichloropropenoate ([O-]C(=O)C(=C(Cl)Cl)c1ccc(Cl)cc1) + cis-2-Hydroxy-3-chloropenta-2,4-dienone (O\C(C([O-])=O)=C(/Cl)C=C) + H+; catalysed by 6-oxo-2-hydroxy-7-(4'-chlorophenyl)-3,8,8-trichloroocta-2E,4E,7-trienoate hydrolase (EC 3.7.1.-); reference: Hay AG, Focht DD. Appl Environ Microbiol (1998) 64(6): 2141-6.
- 4-(2-Oxocyclohexyl)-2-hydroxy-buta-2,4-dienoate (O\C(=C\C=C1\CCCCC1=O)C([O-])=O) + H2O => 2-Hydroxydec-2,4-diene-1,10-dioate (O\C(=C\C=C\CCCCC([O-])=O)C([O-])=O) + H+; catalysed by 4-(2-oxocyclohexyl)-2-hydroxy-buta-2,4-dienoate hydrolase (EC 3.7.1.-); reference: Hernaez MJ, Floriano B, Rios JJ, Santero E. Appl Environ Microbiol (2002) 68(10): 4841-6.
Comments:
Most of the reactions assigned to this rule produce an enol product. This quickly spontaneously tautomerizes to the keto form, thus the keto form is shown in this rule. This rule is part of the upper extradiol ring cleavage super rule.